Regulon: UxuR regulon
Organism: Dorea formicigenerans ATCC 27755
Source: RegPrecise 3
Regulator type: Transcription factor
Size: 4 genes in 2 operons
Method: comparative genomics reconstruction; positions are relative to the first gene's start codon
Biological process: Glucuronate utilization
Regulator family: LacI
Regulator locus tag: DORFOR_02950
Regulog: UxuR - Clostridia-3

Regulated operons:
Operon uxaC-uxuR
  Sites: ACGTGTAAGCGCTTACACTA at -235 (score 6); AAATGTAAGCGTTTACAATA at -57 (score 6.2)
  uxaC (DORFOR_02949): Uronate isomerase (EC 5.3.1.12)
  uxuR (DORFOR_02950): Predicted transcription regulator for glucuronate utilization, LacI family
Operon uxaA-uxaB
  Site: TAGTGTAAGCGCTTACACGT at -148 (score 6)
  uxaA (DORFOR_02948): Altronate hydrolase (EC 4.2.1.7)
  uxaB (DORFOR_02947): Altronate oxidoreductase (EC 1.1.1.58)
